Curated chemical-gene interactions, Comparative Toxicogenomics Database (part 4 of 18)
Organism: Rattus norvegicus

- schizandrin B inhibits the reaction [the compound results in decreased expression of ARPIN mRNA] (PMID 31150632)
- schizandrin B inhibits the reaction [the compound results in decreased expression of ARRDC3 mRNA] (PMID 31150632)
- schizandrin B inhibits the reaction [the compound results in increased expression of ARRDC4 mRNA] (PMID 31150632)
- schizandrin B inhibits the reaction [the compound results in decreased expression of ARSA mRNA] (PMID 31150632)
- Flavonoids inhibits the reaction [the compound results in decreased activity of ASAH2 protein] (PMID 18226198)
- schizandrin B inhibits the reaction [the compound results in increased expression of ASAP2 mRNA] (PMID 31150632)
- schizandrin B inhibits the reaction [the compound results in increased expression of ASCC2 mRNA] (PMID 31150632)
- schizandrin B inhibits the reaction [the compound results in decreased expression of ASGR1 mRNA] (PMID 31150632)
- schizandrin B inhibits the reaction [the compound results in decreased expression of ASGR2 mRNA] (PMID 31150632)
- schizandrin B inhibits the reaction [the compound results in decreased expression of ASIC2 mRNA] (PMID 31150632)
- schizandrin B inhibits the reaction [the compound results in increased expression of ASNS mRNA] (PMID 31150632)
- schizandrin B inhibits the reaction [the compound results in increased expression of ASNSD1 mRNA] (PMID 31150632)
- schizandrin B inhibits the reaction [the compound results in decreased expression of ASPDH mRNA] (PMID 31150632)
- schizandrin B inhibits the reaction [the compound results in decreased expression of ASPH mRNA] (PMID 31150632)
- schizandrin B inhibits the reaction [the compound results in increased expression of ATAD3A mRNA] (PMID 31150632)
- baicalein inhibits the reaction [the compound results in increased expression of ATF4 protein] (PMID 33779329)
- schizandrin B inhibits the reaction [the compound results in increased expression of ATF4 mRNA] (PMID 31150632)
- [the compound co-treated with baicalein] results in increased expression of ATF5 protein (PMID 33779329)
- baicalein inhibits the reaction [the compound results in increased expression of ATF6 protein] (PMID 33779329)
- schizandrin B inhibits the reaction [the compound results in increased expression of ATF6 mRNA] (PMID 31150632)
- [the compound co-treated with baicalein] results in increased expression of ATF7 protein (PMID 33779329)
- schizandrin B inhibits the reaction [the compound results in decreased expression of ATG10 mRNA] (PMID 31150632)
- schizandrin B inhibits the reaction [the compound results in decreased expression of ATG4C mRNA] (PMID 31150632)
- schizandrin B inhibits the reaction [the compound results in decreased expression of ATG9A mRNA] (PMID 31150632)
- schizandrin B inhibits the reaction [the compound results in increased expression of ATIC mRNA] (PMID 31150632)
- schizandrin B inhibits the reaction [the compound results in decreased expression of ATOH8 mRNA] (PMID 31150632)
- schizandrin B inhibits the reaction [the compound results in decreased expression of ATOSA mRNA] (PMID 31150632)
- schizandrin B inhibits the reaction [the compound results in increased expression of ATP10A mRNA] (PMID 31150632)
- schizandrin B inhibits the reaction [the compound results in decreased expression of ATP11C mRNA] (PMID 31150632)
- schizandrin B inhibits the reaction [the compound results in increased expression of ATP2A1 mRNA] (PMID 31150632)
- schizandrin B inhibits the reaction [the compound results in decreased expression of ATP2B2 mRNA] (PMID 31150632)
- [Olive Oil analog co-treated with the compound] affects the expression of ATP5F1A protein (PMID 25303780)
- schizandrin B inhibits the reaction [the compound results in decreased expression of ATP5F1C mRNA] (PMID 31150632)
- schizandrin B inhibits the reaction [the compound results in decreased expression of ATP5ME mRNA] (PMID 31150632)
- schizandrin B inhibits the reaction [the compound results in decreased expression of ATP7B mRNA] (PMID 31150632)
- schizandrin B inhibits the reaction [the compound results in decreased expression of ATP8B5P mRNA] (PMID 31150632)
- schizandrin B inhibits the reaction [the compound results in decreased expression of ATRAID mRNA] (PMID 31150632)
- schizandrin B inhibits the reaction [the compound results in decreased expression of ATRN mRNA] (PMID 31150632)
- schizandrin B inhibits the reaction [the compound results in decreased expression of ATXN7L1 mRNA] (PMID 31150632)
- schizandrin B inhibits the reaction [the compound results in decreased expression of AUH mRNA] (PMID 31150632)
- schizandrin B inhibits the reaction [the compound results in decreased expression of AVPR1A mRNA] (PMID 31150632)
- schizandrin B inhibits the reaction [the compound results in decreased expression of AXIN2 mRNA] (PMID 31150632)
- schizandrin B inhibits the reaction [the compound results in decreased expression of AZGP1 mRNA] (PMID 31150632)
- Anthocyanins inhibits the reaction [the compound results in increased expression of B2M protein] (PMID 30825423)
- schizandrin B inhibits the reaction [the compound results in decreased expression of B3GALT1 mRNA] (PMID 31150632)
- schizandrin B inhibits the reaction [the compound results in decreased expression of B3GALT4 mRNA] (PMID 31150632)
- schizandrin B inhibits the reaction [the compound results in increased expression of B3GNT2 mRNA] (PMID 31150632)
- schizandrin B inhibits the reaction [the compound results in decreased expression of BAAT mRNA] (PMID 31150632)
- [Ethanol co-treated with pyrazole co-treated with the compound] results in increased expression of BAD mRNA (PMID 16610055)
- schizandrin B inhibits the reaction [the compound results in increased expression of BAG2 mRNA] (PMID 31150632)
- schizandrin B inhibits the reaction [the compound results in increased expression of BAG3 mRNA] (PMID 31150632)
- schizandrin B inhibits the reaction [the compound results in decreased expression of BAHCC1 mRNA] (PMID 31150632)
- [Ethanol co-treated with pyrazole co-treated with the compound] results in increased expression of BAK1 mRNA (PMID 16610055)
- Chlorogenic Acid inhibits the reaction [the compound results in decreased expression of BAMBI mRNA] (PMID 23146752)
- Chlorogenic Acid inhibits the reaction [the compound results in decreased expression of BAMBI protein] (PMID 23146752)
- schizandrin B inhibits the reaction [the compound results in increased expression of BASP1 mRNA] (PMID 31150632)
- [the compound co-treated with TM4SF4 protein] results in increased expression of BAX mRNA (PMID 17069928)
- [Methionine co-treated with Betaine co-treated with Choline co-treated with Folic Acid] inhibits the reaction [the compound results in increased expression of BAX mRNA] (PMID 39736447)
- schizandrin B inhibits the reaction [the compound results in decreased expression of BBOX1 mRNA] (PMID 31150632)
- schizandrin B inhibits the reaction [the compound results in decreased expression of BBS9 mRNA] (PMID 31150632)
- schizandrin B inhibits the reaction [the compound results in decreased expression of BCAR1 mRNA] (PMID 31150632)
- schizandrin B inhibits the reaction [the compound results in decreased expression of BCHE mRNA] (PMID 31150632)
- schizandrin B inhibits the reaction [the compound results in decreased expression of BCKDHA mRNA] (PMID 31150632)
- schizandrin B inhibits the reaction [the compound results in decreased expression of BCKDHB mRNA] (PMID 31150632)
- [the compound co-treated with Folic Acid] results in decreased expression of BCL2 mRNA (PMID 18156304)
- [Diethylnitrosamine co-treated with the compound] results in increased expression of BCL2 mRNA (PMID 29923357)
- Ellagic Acid inhibits the reaction [the compound results in increased expression of BCL2 protein] (PMID 35236242)
- [Ethanol co-treated with the compound] results in increased expression of BCL2 mRNA (PMID 16426832)
- [Methionine co-treated with Betaine co-treated with Choline co-treated with Folic Acid] inhibits the reaction [the compound results in decreased expression of BCL2 protein] (PMID 39736447)
- Plant Extracts inhibits the reaction [[Diethylnitrosamine co-treated with the compound] results in increased expression of BCL2 mRNA] (PMID 29923357)
- puerarin inhibits the reaction [[Ethanol co-treated with the compound] results in increased expression of BCL2 mRNA] (PMID 16426832)
- Rutin inhibits the reaction [the compound results in decreased expression of BCL2 mRNA] (PMID 26062544)
- Silymarin inhibits the reaction [[Diethylnitrosamine co-treated with the compound] results in increased expression of BCL2 mRNA] (PMID 29923357)
- thymoquinone inhibits the reaction [[Diethylnitrosamine co-treated with the compound] results in increased expression of BCL2 mRNA] (PMID 29923357)
- [the compound co-treated with TM4SF4 protein] results in decreased expression of BCL2L1 mRNA (PMID 17069928)
- [Dimethylformamide co-treated with the compound] results in decreased expression of BCL2L1 protein (PMID 20097184)
- Rutin inhibits the reaction [the compound results in increased expression of BCL2L1 mRNA] (PMID 26062544)
- schizandrin B inhibits the reaction [the compound results in decreased expression of BCL6B mRNA] (PMID 31150632)
- schizandrin B inhibits the reaction [the compound results in decreased expression of BCL9L mRNA] (PMID 31150632)
- schizandrin B inhibits the reaction [the compound results in decreased expression of BCO1 mRNA] (PMID 31150632)
- schizandrin B inhibits the reaction [the compound results in decreased expression of BCO2 mRNA] (PMID 31150632)
- schizandrin B inhibits the reaction [the compound results in decreased expression of BDH1 mRNA] (PMID 31150632)
- schizandrin B inhibits the reaction [the compound results in decreased expression of BDH2 mRNA] (PMID 31150632)
- alogliptin inhibits the reaction [[Diethylnitrosamine co-treated with the compound] results in decreased expression of BECN1 protein] (PMID 33840231)
- alogliptin promotes the reaction [taxifolin inhibits the reaction [[Diethylnitrosamine co-treated with the compound] results in decreased expression of BECN1 protein]] (PMID 33840231)
- [the compound co-treated with baicalein] results in increased expression of BECN1 protein (PMID 33779329)
- [Diethylnitrosamine co-treated with the compound] results in decreased expression of BECN1 protein (PMID 33840231)
- taxifolin inhibits the reaction [[Diethylnitrosamine co-treated with the compound] results in decreased expression of BECN1 protein] (PMID 33840231)
- taxifolin promotes the reaction [alogliptin inhibits the reaction [[Diethylnitrosamine co-treated with the compound] results in decreased expression of BECN1 protein]] (PMID 33840231)
- schizandrin B inhibits the reaction [the compound results in increased expression of BHLHA15 mRNA] (PMID 31150632)
- schizandrin B inhibits the reaction [the compound results in decreased expression of BHMT2 mRNA] (PMID 31150632)
- [Ethanol co-treated with pyrazole co-treated with the compound] results in increased expression of BIK mRNA (PMID 16610055)
- schizandrin B inhibits the reaction [the compound results in increased expression of BIN1 mRNA] (PMID 31150632)
- [the compound co-treated with Folic Acid] results in decreased expression of BIRC2 mRNA (PMID 18156304)
- schizandrin B inhibits the reaction [the compound results in increased expression of BLMH mRNA] (PMID 31150632)
- schizandrin B inhibits the reaction [the compound results in decreased expression of BLOC1S1 mRNA] (PMID 31150632)
- schizandrin B inhibits the reaction [the compound results in increased expression of BLOC1S2 mRNA] (PMID 31150632)
- schizandrin B inhibits the reaction [the compound results in increased expression of BLZF1 mRNA] (PMID 31150632)
- schizandrin B inhibits the reaction [the compound results in increased expression of BMAL1 mRNA] (PMID 31150632)
- schizandrin B inhibits the reaction [the compound results in decreased expression of BMERB1 mRNA] (PMID 31150632)
- schizandrin B inhibits the reaction [the compound results in decreased expression of BMF mRNA] (PMID 31150632)
- gadolinium chloride promotes the reaction [the compound results in increased expression of BMP2 mRNA] (PMID 17158861)
- schizandrin B inhibits the reaction [the compound results in increased expression of BMP2K mRNA] (PMID 31150632)
- Atropine inhibits the reaction [the compound results in increased expression of BMP6 mRNA] (PMID 18472332)
- schizandrin B inhibits the reaction [the compound results in increased expression of BMP8A mRNA] (PMID 31150632)
- schizandrin B inhibits the reaction [the compound results in increased expression of BMP8B mRNA] (PMID 31150632)
- schizandrin B inhibits the reaction [the compound results in increased expression of BNIP3 mRNA] (PMID 31150632)
- schizandrin B inhibits the reaction [the compound results in increased expression of BOD1 mRNA] (PMID 31150632)
- schizandrin B inhibits the reaction [the compound results in decreased expression of BOLA1 mRNA] (PMID 31150632)
- schizandrin B inhibits the reaction [the compound results in increased expression of BOP1 mRNA] (PMID 31150632)
- schizandrin B inhibits the reaction [the compound results in increased expression of BORCS6 mRNA] (PMID 31150632)
- schizandrin B inhibits the reaction [the compound results in decreased expression of BPHL mRNA] (PMID 31150632)
- schizandrin B inhibits the reaction [the compound results in decreased expression of BRCA1 mRNA] (PMID 31150632)
- schizandrin B inhibits the reaction [the compound results in decreased expression of BRD10 mRNA] (PMID 31150632)
- schizandrin B inhibits the reaction [the compound results in increased expression of BRD2 mRNA] (PMID 31150632)
- schizandrin B inhibits the reaction [the compound results in decreased expression of BRI3 mRNA] (PMID 31150632)
- schizandrin B inhibits the reaction [the compound results in increased expression of BRI3BP mRNA] (PMID 31150632)
- schizandrin B inhibits the reaction [the compound results in decreased expression of BSCL2 mRNA] (PMID 31150632)
- schizandrin B inhibits the reaction [the compound results in decreased expression of BSG mRNA] (PMID 31150632)
- schizandrin B inhibits the reaction [the compound results in increased expression of BSPRY mRNA] (PMID 31150632)
- schizandrin B inhibits the reaction [the compound results in increased expression of BTBD10 mRNA] (PMID 31150632)
- schizandrin B inhibits the reaction [the compound results in decreased expression of BTBD2 mRNA] (PMID 31150632)
- schizandrin B inhibits the reaction [the compound results in increased expression of BTC mRNA] (PMID 31150632)
- schizandrin B inhibits the reaction [the compound results in decreased expression of BTD mRNA] (PMID 31150632)
- schizandrin B inhibits the reaction [the compound results in increased expression of BTG1 mRNA] (PMID 31150632)
- schizandrin B inhibits the reaction [the compound results in increased expression of BTG3 mRNA] (PMID 31150632)
- schizandrin B inhibits the reaction [the compound results in increased expression of BYSL mRNA] (PMID 31150632)
- schizandrin B inhibits the reaction [the compound results in increased expression of BZW2 mRNA] (PMID 31150632)
- schizandrin B inhibits the reaction [the compound results in decreased expression of C10H17ORF75 mRNA] (PMID 31150632)
- schizandrin B inhibits the reaction [the compound results in decreased expression of C13H1ORF115 mRNA] (PMID 31150632)
- schizandrin B inhibits the reaction [the compound results in decreased expression of C15H14ORF93 mRNA] (PMID 31150632)
- schizandrin B inhibits the reaction [the compound results in decreased expression of C19H16ORF74 mRNA] (PMID 31150632)
- schizandrin B inhibits the reaction [the compound results in increased expression of C19H16ORF87 mRNA] (PMID 31150632)
- schizandrin B inhibits the reaction [the compound results in increased expression of C1H11ORF24 mRNA] (PMID 31150632)
- schizandrin B inhibits the reaction [the compound results in decreased expression of C1R mRNA] (PMID 31150632)
- schizandrin B inhibits the reaction [the compound results in decreased expression of C1S mRNA] (PMID 31150632)
- schizandrin B inhibits the reaction [the compound results in decreased expression of C4BPB mRNA] (PMID 31150632)
- schizandrin B inhibits the reaction [the compound results in decreased expression of C5 mRNA] (PMID 31150632)
- schizandrin B inhibits the reaction [the compound results in decreased expression of C5H1ORF210 mRNA] (PMID 31150632)
- schizandrin B inhibits the reaction [the compound results in decreased expression of C5L1 mRNA] (PMID 31150632)
- schizandrin B inhibits the reaction [the compound results in increased expression of C7H19ORF25 mRNA] (PMID 31150632)
- schizandrin B inhibits the reaction [the compound results in decreased expression of C8A mRNA] (PMID 31150632)
- schizandrin B inhibits the reaction [the compound results in decreased expression of C8B mRNA] (PMID 31150632)
- schizandrin B inhibits the reaction [the compound results in decreased expression of C8G mRNA] (PMID 31150632)
- schizandrin B inhibits the reaction [the compound results in decreased expression of C8H11ORF65 mRNA] (PMID 31150632)
- schizandrin B inhibits the reaction [the compound results in decreased expression of C8H11ORF71 mRNA] (PMID 31150632)
- schizandrin B inhibits the reaction [the compound results in increased expression of C8H15ORF39 mRNA] (PMID 31150632)
- schizandrin B inhibits the reaction [the compound results in decreased expression of CA14 mRNA] (PMID 31150632)
- schizandrin B inhibits the reaction [the compound results in decreased expression of CA5A mRNA] (PMID 31150632)
- [Olive Oil analog co-treated with the compound] affects the expression of CABP1 protein (PMID 25303780)
- calpain inhibitor III inhibits the reaction [the compound results in increased expression of and results in increased activity of CAPN1 protein] (PMID 13678654)
- the compound results in increased expression of and results in increased activity of CAPN1 protein (PMID 13678654)
- schizandrin B inhibits the reaction [the compound results in decreased expression of CASD1 mRNA] (PMID 31150632)
- alogliptin inhibits the reaction [[Diethylnitrosamine co-treated with the compound] results in decreased expression of CASP3 protein] (PMID 33840231)
- alogliptin promotes the reaction [taxifolin inhibits the reaction [[Diethylnitrosamine co-treated with the compound] results in decreased expression of CASP3 protein]] (PMID 33840231)
- Carbon Monoxide inhibits the reaction [the compound results in increased activity of CASP3 protein] (PMID 17173083)
- crocin inhibits the reaction [the compound results in increased activity of CASP3 protein] (PMID 25899501)
- [Diethylnitrosamine co-treated with the compound] results in decreased expression of CASP3 protein (PMID 33840231)
- [Dimethylformamide co-treated with the compound] results in increased activity of CASP3 protein (PMID 20097184)
- Ellagic Acid inhibits the reaction [the compound results in decreased expression of CASP3 protein] (PMID 35236242)
- fasudil inhibits the reaction [the compound results in increased activity of CASP3 protein] (PMID 17761835)
- Hemin inhibits the reaction [the compound results in increased activity of CASP3 protein] (PMID 17173083)
- [Methionine co-treated with Betaine co-treated with Choline co-treated with Folic Acid] inhibits the reaction [the compound results in increased expression of CASP3 mRNA] (PMID 39736447)
- salvianolic acid A inhibits the reaction [the compound results in increased activity of CASP3 protein] (PMID 17244260)
- Taurocholic Acid inhibits the reaction [the compound results in increased activity of CASP3 protein] (PMID 12388182)
- taxifolin inhibits the reaction [[Diethylnitrosamine co-treated with the compound] results in decreased expression of CASP3 protein] (PMID 33840231)
- taxifolin promotes the reaction [alogliptin inhibits the reaction [[Diethylnitrosamine co-treated with the compound] results in decreased expression of CASP3 protein]] (PMID 33840231)
- Taurocholic Acid inhibits the reaction [the compound results in increased activity of CASP8 protein] (PMID 12388182)
- alogliptin inhibits the reaction [[Diethylnitrosamine co-treated with the compound] results in decreased expression of CASP9 protein] (PMID 33840231)
- alogliptin promotes the reaction [taxifolin inhibits the reaction [[Diethylnitrosamine co-treated with the compound] results in decreased expression of CASP9 protein]] (PMID 33840231)
- [Diethylnitrosamine co-treated with the compound] results in decreased expression of CASP9 protein (PMID 33840231)
- Taurocholic Acid inhibits the reaction [the compound results in increased activity of CASP9 protein] (PMID 12388182)
- taxifolin inhibits the reaction [[Diethylnitrosamine co-treated with the compound] results in decreased expression of CASP9 protein] (PMID 33840231)
- taxifolin promotes the reaction [alogliptin inhibits the reaction [[Diethylnitrosamine co-treated with the compound] results in decreased expression of CASP9 protein]] (PMID 33840231)
- schizandrin B inhibits the reaction [the compound results in increased expression of CASZ1 mRNA] (PMID 31150632)
- allyl isothiocyanate inhibits the reaction [the compound results in decreased activity of CAT protein] (PMID 27241356)
- allyl sulfide inhibits the reaction [the compound affects the expression of CAT protein] (PMID 15900909)
- Anthocyanins inhibits the reaction [the compound results in decreased activity of CAT protein] (PMID 30825423)
- Ascorbic Acid inhibits the reaction [the compound results in decreased activity of CAT protein] (PMID 30676168)
- Betaine inhibits the reaction [the compound results in increased activity of CAT protein] (PMID 12893363)
- boldine inhibits the reaction [the compound results in decreased activity of CAT protein] (PMID 38500399)
- Chitosan inhibits the reaction [the compound results in decreased activity of CAT protein] (PMID 12679053)
- Chondroitin Sulfates inhibits the reaction [the compound results in decreased activity of CAT protein] (PMID 12736501, 15089041)
- crocin inhibits the reaction [the compound results in decreased activity of CAT protein] (PMID 25899501)
- cynandione A inhibits the reaction [the compound results in decreased expression of CAT] (PMID 10757424)
- diallyl disulfide inhibits the reaction [the compound results in decreased activity of CAT protein] (PMID 24293383)
- [Diethylnitrosamine co-treated with the compound] results in decreased activity of CAT protein (PMID 29923357)
- [diphenyldiselenide co-treated with diphenyldiselenide] promotes the reaction [the compound results in decreased activity of CAT protein] (PMID 18989868)
- Ellagic Acid inhibits the reaction [the compound results in decreased activity of CAT protein] (PMID 35236242)
- isoliquiritigenin inhibits the reaction [the compound results in decreased activity of CAT protein] (PMID 25450236)
- leucopelargonin inhibits the reaction [the compound affects the expression of CAT protein] (PMID 15900909)
- Limonene inhibits the reaction [the compound results in decreased activity of CAT protein] (PMID 29251412)
- [Melatonin co-treated with Folic Acid] inhibits the reaction [the compound results in decreased activity of CAT protein] (PMID 23374533)
- Melatonin inhibits the reaction [the compound results in decreased activity of CAT protein] (PMID 23374533)
- [Methionine co-treated with Betaine co-treated with Choline co-treated with Folic Acid] inhibits the reaction [the compound results in decreased activity of CAT protein] (PMID 39736447)
- Oils, Volatile inhibits the reaction [the compound results in decreased expression of CAT mRNA] (PMID 30578595)
- Phycoerythrin inhibits the reaction [the compound results in decreased activity of CAT protein] (PMID 18440118)
- Plant Extracts inhibits the reaction [the compound results in decreased activity of CAT protein] (PMID 29129047)
- Plant Extracts inhibits the reaction [[Diethylnitrosamine co-treated with the compound] results in decreased activity of CAT protein] (PMID 29923357)
- puerarin inhibits the reaction [the compound results in decreased expression of CAT protein] (PMID 24975872)
- pycnogenols inhibits the reaction [the compound results in decreased activity of CAT protein] (PMID 17886222)
- Quercetin inhibits the reaction [the compound results in decreased activity of CAT protein] (PMID 22989100)
- Quercetin inhibits the reaction [the compound results in decreased expression of CAT mRNA] (PMID 22989100)
- Quercetin inhibits the reaction [the compound results in increased expression of CAT protein] (PMID 28347707)
- Ramipril inhibits the reaction [the compound results in decreased activity of CAT protein] (PMID 26862777)
- Rutin inhibits the reaction [the compound results in decreased expression of CAT mRNA] (PMID 25478064)
- Rutin inhibits the reaction [the compound results in decreased expression of CAT protein] (PMID 25478064)
- schizandrin B inhibits the reaction [the compound results in decreased expression of CAT mRNA] (PMID 31150632)
- Silymarin inhibits the reaction [the compound results in decreased activity of CAT protein] (PMID 29129047, 38500399)
- Silymarin inhibits the reaction [[Diethylnitrosamine co-treated with the compound] results in decreased activity of CAT protein] (PMID 29923357)
- Telmisartan inhibits the reaction [the compound results in decreased activity of CAT protein] (PMID 26929000)
- thymoquinone inhibits the reaction [[Diethylnitrosamine co-treated with the compound] results in decreased activity of CAT protein] (PMID 29923357)
- Vitamin E inhibits the reaction [the compound affects the expression of CAT protein] (PMID 15900909)
- schizandrin B inhibits the reaction [the compound results in increased expression of CBLL1 mRNA] (PMID 31150632)
- schizandrin B inhibits the reaction [the compound results in decreased expression of CBLN3 mRNA] (PMID 31150632)
- schizandrin B inhibits the reaction [the compound results in increased expression of CBR1 mRNA] (PMID 31150632)
- schizandrin B inhibits the reaction [the compound results in decreased expression of CBR4 mRNA] (PMID 31150632)
- schizandrin B inhibits the reaction [the compound results in decreased expression of CBS mRNA] (PMID 31150632)
- schizandrin B inhibits the reaction [the compound results in decreased expression of CBX2 mRNA] (PMID 31150632)
- schizandrin B inhibits the reaction [the compound results in increased expression of CCDC112 mRNA] (PMID 31150632)
- schizandrin B inhibits the reaction [the compound results in decreased expression of CCDC126 mRNA] (PMID 31150632)
- schizandrin B inhibits the reaction [the compound results in decreased expression of CCDC141 mRNA] (PMID 31150632)
- schizandrin B inhibits the reaction [the compound results in decreased expression of CCDC159 mRNA] (PMID 31150632)
- schizandrin B inhibits the reaction [the compound results in increased expression of CCDC174 mRNA] (PMID 31150632)
- schizandrin B inhibits the reaction [the compound results in decreased expression of CCDC28B mRNA] (PMID 31150632)
- schizandrin B inhibits the reaction [the compound results in decreased expression of CCDC3 mRNA] (PMID 31150632)
- schizandrin B inhibits the reaction [the compound results in decreased expression of CCDC38 mRNA] (PMID 31150632)
- schizandrin B inhibits the reaction [the compound results in increased expression of CCDC86 mRNA] (PMID 31150632)
- schizandrin B inhibits the reaction [the compound results in increased expression of CCDC92 mRNA] (PMID 31150632)
- Curcumin inhibits the reaction [the compound results in increased expression of CCL2 mRNA] (PMID 22683883)
- Rutin inhibits the reaction [the compound results in increased expression of CCL2 protein] (PMID 25478064)
- schizandrin B inhibits the reaction [the compound results in increased expression of CCL2 mRNA] (PMID 31150632)
- schizandrin B inhibits the reaction [the compound results in increased expression of CCL3 mRNA] (PMID 31150632)
- schizandrin B inhibits the reaction [the compound results in decreased expression of CCL9 mRNA] (PMID 31150632)
- CCN2 affects the reaction [the compound results in increased activity of TGFB1 protein] (PMID 16652398)
- CCN2 affects the reaction [the compound results in increased expression of CCN2 mRNA] (PMID 16652398)
- CCN2 affects the reaction [the compound results in increased expression of CCN2 protein] (PMID 16652398)
- CCN2 affects the reaction [the compound results in increased expression of TGFB1 protein] (PMID 16652398)
- CCN2 affects the reaction [the compound results in increased expression of TIMP1 mRNA] (PMID 16652398)
- Pioglitazone affects the reaction [the compound results in increased expression of CCN2 mRNA] (PMID 16484506)

Compound: Carbon Tetrachloride (MeSH D002251)
